# lplT, lysophospholipid transporter (Escherichia coli K-12)

Lipid-related gene in the LIPID MAPS Proteome Database (LMP007731). Gene ID 947317. UniProt P39196.

Synonyms: ECK2831; JW2803; ygeD
Summary: Major Facilitator Superfamily (MFS). [More information is available at EcoGene: EG12455]. LplT is a major facilitator superfamily (MFS) protein that acts as a flippase for transbilayer movement of lysophospholipids. [More information is available at EcoCyc: EG12455].